Reaction: UDP-alpha-D-glucose:5-methylthiopentylthiohydroximate S-beta-D-glucosyltransferase
KEGG reaction R13787

[Equation]
5-Methylthiopentylthiohydroximate + UDP-glucose <=> 4-Methylthiobutyl-desulfoglucosinolate + UDP
